A lipid-related gene of Arabidopsis thaliana (LIPID MAPS Proteome Database).

This is AT4G29380, phosphoinositide-3-kinase, regulatory subunit 4, p150 (Arabidopsis thaliana).